Drug: Nomacopan (USAN/INN)
KEGG drug D11473

[Properties]
  Formula: C720H1107N197O244S11
  Exact mass: 16768.7198
  Mol weight: 16779.41
  Type: Peptide
  Sequence: DSESDCTGSE PVDAFQAFSE GKEAYVLVRS TDPKARDCLK GEPAGEKQDN TLPVMMTFKN GTDWASTDWT FTLDGAKVTA TLGNLTQNRE VVYDSQSHHC HVDKVEKEVP DYEMWMLDAG GLEVEVECCR QKLEELASGR NQMYPHLKDC (Disulfide bridge: 6-128, 38-150, 100-129)

[Efficacy]
  Anti-inflammatory, Complement C5 inhibitor

[Targets]
  C5

[Pathways of the targets]
  Neuroactive ligand-receptor interaction (hsa04080)
  Complement and coagulation cascades (hsa04610)

[Classification]
  Target-based classification of drugs > Peptidases and inhibitors > Peptidase inhibitors > alpha2M family > C5

[Comment]
  Treatment of paroxysmal nocturnal hemoglobinuria, atypical hemolytic uremic syndrome and Guillain-Barre syndrome

[Cross-references]
  CAS: 875125-19-2
  PubChem: 384585449
